Possible Homo sapiens genes, matched automatically to the figure's text: PIAS4, MITF, CBX4, SENP3, HDAC6
Possible Mus musculus genes, matched automatically to the figure's text: Pias4, Mitf, Cbx4, Hif1a, Senp3, Hdac6

Caption: SUMOylation in the hypoxia pathway. SUMOylation plays a positive role in maintaining the stabilization of hypoxia-inducible factor 1-alpha (HIF-1α). SUMO-modified von Hippel–Lindau tumor suppressor (pVHL) cannot modify HIF-1α by ubiquitination and degrade it through proteasomes. Microphthalmia-associated transcription factor (MITF) and chromobox 4 can upregulate HIF-1α and facilitate its nuclear translocation. p300 can be modified by SUMOylation under mildly hypoxic conditions. SUMO-modified p300 can recruit HDAC6 and inhibits the transcriptional activity. This process can be inhibited by SENP3 through deSUMOylating p300 and thus increases the HIF-1-dependent vascular endothelial growth factor (VEGF) expression.
Paper: The Function of SUMOylation and Its Role in the Development of Cancer Cells under Stress Conditions: A Systematic Review. Qi Zhao, et al. Stem Cells Int. 2020;2020:8835714. PMC7683158, F2
Pathway figure: SUMOylation in the hypoxia pathway
